mmu-miR-3080-3p
Mus musculus, miRTarBase

Content: experimentally tested microRNA to target interactions; genes are those of the organism named

Weak evidence from HITS-CLIP, PMID 21258322 (3):
- Spock2 (sparc/osteonectin, cwcv and kazal-like domains proteoglycan 2)
- Tbl1xr1 (Tbl1x/y related 1)
- B4galnt2 (beta-1,4-N-acetyl-galactosaminyl transferase 2)
